One subsystem of OptFlux repository model iCyn731, a genome-scale metabolic model of an organism that the file does not name: 2 reactions and 2 genes.
The model file names no subsystems; reactions are grouped by the subsystem or pathway that their identifiers have in BiGG, VMH, KEGG or MetaCyc, so a group may be only a fragment of its pathway.

- Phosphate + Acetyl-CoA <-> CoA + Acetylphosphate in the cytosol. Acetyl-CoA:orthophosphate acetyltransferase (EC 2.3.1.8), encoded by Cyan7425_4480.
- ATP + Acetate <-> ADP + Acetylphosphate in the cytosol. ATP:acetate phosphotransferase (EC 2.7.2.1), encoded by Cyan7425_2207.

Genes: Cyan7425_4480, Cyan7425_2207

Subsystem: Taurine and hypotaurine metabolism